ArgR regulon
Aeromonas hydrophila subsp. hydrophila ATCC 7966, RegPrecise 3

Biological process: Arginine degradation; Arginine biosynthesis
Effector: Arginine
Regulator family: ArgR
Regulator locus tag: AHA_0654
Regulog: ArgR - Psychromonadaceae/Aeromonadales
Regulator type: Transcription factor
Regulation mode: repressor (activator)
Size: 17 genes in 7 operons
Method: comparative genomics reconstruction; positions are relative to the first gene's start codon

Regulated operons:
- argA. Sites: AATCAATATTTAATCTTG at -79 (score 3.5); TGTGCATTTATTTTCATA at -58 (score 4.6). Genes: argA (AHA_2569): N-acetylglutamate synthase (EC 2.3.1.1).
- artP-artI-artQ-artM. Sites: TTTGCATTCATATGCCTA at -131 (score 4); TCTGCATATTGATTCAAA at -89 (score 4.3); TTTGAAAACTTATTCAAT at -26 (score 4). Genes: artP (AHA_0655): Arginine ABC transporter, ATP-binding protein; artI (AHA_0656): Arginine ABC transporter, substrate-binding protein; artQ (AHA_0657): Arginine ABC transporter, permease protein 1; artM (AHA_0658): Arginine ABC transporter, permease protein 2.
- argE. Sites: ACAGAATATTCATGCACT at -73 (score 3.9); TTTGCATTTGTATTTTCT at -52 (score 4.3). Genes: argE (AHA_0592): Acetylornithine deacetylase (EC 3.5.1.16).
- argR. Sites: ATTGAATAAGTTTTCAAA at -193 (score 4.7); TTTGAATCAATATGCAGA at -130 (score 4.5); TAGGCATATGAATGCAAA at -88 (score 3.8). Genes: argR (AHA_0654): Arginine metabolism transcriptional regulator ArgR.
- argC-argB-argF-argG-argH. Sites: AGAAAATACAAATGCAAA at -234 (score 3.9); AGTGCATGAATATTCTGT at -213 (score 4.3). Genes: argC (AHA_0593): N-acetyl-gamma-glutamyl-phosphate reductase (EC 1.2.1.38); argB (AHA_0594): Acetylglutamate kinase (EC 2.7.2.8); argF (AHA_0595): Ornithine carbamoyltransferase (EC 2.1.3.3); argG (AHA_0596): Argininosuccinate synthase (EC 6.3.4.5); argH (AHA_0597): Argininosuccinate lyase (EC 4.3.2.1) / N-acetylglutamate synthase (EC 2.3.1.1).
- proV-proW-proX. Sites: ATTGAATTTGTTTGCATT at -226 (score 4.7); AATTAATTATGATTTTCT at -137 (score 3.8). Genes: proV (AHA_3376): Glycine betaine/L-proline ABC transporter, ATP-binding protein; proW (AHA_3375): Glycine betaine/L-proline ABC transporter, permease protein; proX (AHA_3374): Glycine betaine/L-proline ABC transporter, substrate-binding protein.
- carA-carB. Site: ATTGAATTTAGATGCATT at -174 (score 4.8). Genes: carA (AHA_2724): Carbamoyl-phosphate synthase small chain (EC 6.3.5.5); carB (AHA_2723): Carbamoyl-phosphate synthase large chain (EC 6.3.5.5).
